# G6PD
Organism: Homo sapiens
Identifier: P11413
Protein name: Glucose-6-phosphate 1-dehydrogenase

Regulation collected from pathway and interaction resources:
1. SRC (Proto-oncogene tyrosine-protein kinase Src) activates G6PD [HPRD, PhosphoSite, SIGNOR, iPTMnet, phosphoELM; PMID 19359662, 33686238]
2. CSNK2A1 (Casein kinase II subunit alpha) activates G6PD [SIGNOR; PMID 37478541]
3. MAP3K14 (Mitogen-activated protein kinase kinase kinase 14) activates G6PD [PhosphoSite, SIGNOR; PMID 33398181]
4. OGA (Protein O-GlcNAcase) inhibits G6PD [SIGNOR; PMID 26399441]
5. OGT (UDP-N-acetylglucosamine--peptide N-acetylglucosaminyltransferase 110 kDa subunit) activates G6PD [SIGNOR; PMID 26399441]
6. PLK1 (Serine/threonine-protein kinase PLK1) activates G6PD [SIGNOR, iPTMnet; PMID 29138396]
7. PRKCD (Protein kinase C delta type) activates G6PD [PhosphoSite, SIGNOR, iPTMnet; PMID 20649491]
8. SIRT5 (NAD-dependent protein deacylase sirtuin-5, mitochondrial) activates G6PD [SIGNOR; PMID 27113762]
9. TP53 (Cellular tumor antigen p53) inhibits G6PD [KEGG, SIGNOR; PMID 21336310]
10. Signalling regulators without a cited paper, each activates G6PD: PTH, SREBF1 [Wang]
11. SREBF1 (Sterol regulatory element-binding protein 1) induces transcription of G6PD [GEREDB, TFactS; PMID 12177166, 19062325]
12. CREM (cAMP-responsive element modulator) represses transcription of G6PD [TRRUST, DoRothEA confidence D; PMID 17273168]
13. NFE2L2 (Nuclear factor erythroid 2-related factor 2) induces transcription of G6PD [SIGNOR; PMID 22789539]
14. SREBF2 (Sterol regulatory element-binding protein 2) induces transcription of G6PD [TFactS; PMID 12177166]
15. VDR (Vitamin D3 receptor) induces transcription of G6PD [ARACNe-GTEx, ExTRI, HTRI, HTRIdb, DoRothEA confidence D; PMID 18348143]
16. hsa-miR-1-3p targets the mRNA of G6PD [miRTarBase, miRecords; PMID 14697198, 23921124, 27861141]
17. hsa-miR-206 targets the mRNA of G6PD [miRTarBase; PMID 23921124]
18. Small molecules without a cited paper, each acts on G6PD: 11707110, 2478, 2578, 31703, 3397, 44462760, 5755 [CancerDrugsDB]
19. Phosphorylation at Ser8 by MAP3K14 [PhosphoSite]
20. Phosphorylation at Ser40 by MAP3K14 [PhosphoSite, SIGNOR; PMID 33398181]
21. Deglycosylation at Ser84 by OGA [SIGNOR; PMID 26399441]
22. Glycosylation at Ser84 by OGT [SIGNOR; PMID 26399441]
23. Phosphorylation at Tyr112 by SRC [PhosphoSite, SIGNOR; PMID 33686238]
24. Phosphorylation at Thr145 by CSNK2A1 [SIGNOR; PMID 37478541]
25. Phosphorylation at Ser180 by PRKCD [SIGNOR; PMID 20649491]
26. Phosphorylation at Ser210 by PRKCD [PhosphoSite]
27. Phosphorylation at Thr236 by PRKCD [SIGNOR; PMID 20649491]
28. Phosphorylation at Thr266 by PRKCD [PhosphoSite]
29. Phosphorylation at Ser278 by MAP3K14 [PhosphoSite]
30. Phosphorylation at Thr406 by PLK1 [SIGNOR; PMID 29138396]
31. Phosphorylation at Tyr428 by SRC [PhosphoSite]
32. Phosphorylation at Tyr458 by SRC [PhosphoSite]
33. Phosphorylation at Thr466 by PLK1 [SIGNOR; PMID 29138396]
34. Phosphorylation at Ser486 by MAP3K14 [PhosphoSite]
35. Phosphorylation at Tyr507 by SRC [PhosphoSite]
36. Phosphorylation at Tyr537 by SRC [HPRD, PhosphoSite, phosphoELM]
37. Binding partners, no direction known: G6PD [BioGRID, HINT, HPRD, Lit-BM-17; PMID 10745013, 10089300, 15858258, 24769394, 30279493, 35065072, 35858355, 37798264]

Intercellular roles and location: intracellular
SIGNOR pathways: Pentose phosphate pathway
NetPath pathways: T Cell Receptor (TCR)